Compound: Cloethocarb
KEGG compound C18951

Properties:
  Formula: C11H14ClNO4
  Exact mass: 259.0611
  Mol weight: 259.6862

Classification:
  Pesticides > Obsolete pesticides > Insecticides > Carbamate insecticide

Cross-references:
  CAS: 51487-69-5
  PubChem: 124489623
  ChEBI: 82091
